MNXR180672: beta-Cryptoxanthin hydroxylase

Reaction: all-trans-zeaxanthin (MNXM1364630) + NADP(+) (MNXM5) + H2O (WATER) = H(+) (MNXM1) + beta-cryptoxanthin (MNXM729605) + O2 (MNXM735438) + NADPH (MNXM738702)
Mass and charge balanced.

The same reaction in each source database:
- ModelSEED rxn34638 (beta-Cryptoxanthin hydroxylase; R_BCRPTXANH): NADPH + O2 + H+ + beta-Cryptoxanthin = H2O + NADP + Zeaxanthin
